Dnajc10: innate immunity interactions
Curated in InnateDB. Organism: Mus musculus.

- Eed physically associates with Dnajc10 (physical association). coimmunoprecipitation, stem cell, embryo, PMID 24457600